Casini2022 - genome scale metabolic model (iMTD22IC) of Methanothermobacter thermautotrophicus Delta H (BioModels MODEL2211290001): Amino Acids (Phenylalanine, Tyrosine)
Organism: Methanothermobacter thermautotrophicus str. Delta H
1 reaction and 1 gene.

1. AroQ: Chorismate mutase (CHORM), EC 5.4.99.5
   Chorismate => Prephenate  (cytosol)
   Genes: ISG35_03765
   KEGG R01715